Homoharringtonine induces apoptosis and inhibits STAT3 via IL-6/JAK1/STAT3 signal pathway in Gefitinib-resistant lung cancer cells
Homoharringtonine induces apoptosis and inhibits STAT3 via IL-6/JAK1/STAT3 signal pathway in Gefitinib-resistant lung cancer cells. Wei Cao, et al. Sci Rep. 2015;5:8477. PMC4499885, Figure 5

. Diagram of HHT blockage possible mechanism in NSCLC cells.

Possible Homo sapiens genes, matched automatically to the figure's text: EGF, TGFBR1, EGFR, STAT3, JAK1
